Candidate Homo sapiens genes, from OCR of the figure and alias matching: LPA, TG, PC
Candidate Mus musculus genes, from OCR of the figure and alias matching: Tg, Ps, pc, fa

Caption: Schematic of the lipid biosynthetic pathways explored in the present study. (a) Lipid biosynthetic pathway. (b) Lipids are directly related to mitochondria. The blue and red texts are lipid classes detected in abalone tissue/hemolymph and the number of each lipid species.
Paper: Lipid Profiling of Pacific Abalone (Haliotis discus hannai) at Different Developmental Stages Using Ultrahigh Performance Liquid Chromatography-Tandem Mass Spectrometry. Hey Gene Lee, et al. J Anal Methods Chem. 2022;2022:5822562. PMC9592233, F5
Pathway figure: Lipid Profiling of Pacific Abalone (Haliotis discus hannai) at Different Developmental Stages Using Ultrahigh Performance Liquid Chromatography-Tandem Mass Spectrometry
